Published model iRS605_fixed: Central Metabolism
Organism: an organism that the file does not name
1 reaction.
The model file names no subsystems; reactions are grouped by the subsystem or pathway that their identifiers have in BiGG, VMH, KEGG or MetaCyc, so a group may be only a fragment of its pathway.

1. pyruvate phosphate dikinase, EC 2.7.9.1
   ATP + Phosphate + Pyruvate => AMP + H+ + Phosphoenolpyruvate + Diphosphate  (cytosol)